CRIP1 (cysteine-rich protein 1 (intestinal))
Signalling relations curated in SPIKE. Organism: Homo sapiens.

- Interacts with: GPRASP1 (IP) [PMID 16169070]; COPS5 (IP) [PMID 16713569]; SH3GL3 (IP) [PMID 16713569]; HAP1 (IP) [PMID 16713569]